twi (twist) (part 1 of 2)
Drosophila melanogaster, DroID transcription factor to gene interactions

Targets from modENCODE-24-JAN-11 (4605):
14-3-3zeta 5-HT2A a10 a6 AANATL6 aay ABCB7 Abcd3 abd-A Abd-B Abl ac Ac3 Acat1 Acbp1 AcCoAS Acer Acf Ack Acn ACOX1 Acox57D-p Acp36DE Acsl Act57B
Act5C Act87E Actn Acyp2 Ada2b Adar Adck5 ADD1 Adgf-A2 Adgf-B AdipoR Adk2 Adk3 adp Adsl Adss Aef1 Afg3l2 Afti ago AGO1 AGO2 Agpat1 Agpat2 Agpat3
Ahcy AIMP1 AIMP3 Ak2 Akap200 akirin Akt al AlaRS AlaRS-m alc Ald1 Aldh Aldh-III Alg11 Alg14 Alg2 Alh ALiX alph alpha-Est1 alpha-Man-Ia alpha-Man-Ib alpha-Spec alpha4GT1
alphaCOP alphaTub84B alphaTub84D Alr alt Ama Amacr amn amos Amph amrt Amt Amun amx ana1 Ance Ance-5 angel Ankle2 Ankrd49 anne Ant2 Antp AnxB11 aop
aos ap AP-1gamma AP-1mu AP-1sigma AP-2alpha AP-2sigma Apc APC10 Apc2 APC7 aPKC app Aprt apt Aptx ara Archease Arf1 Arf6 Argl Arglu1 ArgRS ArgRS-m ari-1
ari-2 Arl2 Arl5 Arl6IP1 arm Arms Arp2 Arp3 Arp6 Arp8 Arpc2 Arpc5 arr Ars2 Art1 Art3 Art4 Art7 aru arx Asap Asciz asf1 ash1 ash2
Ask1 asl asp Asph ASPP AspRS AspRS-m asrij asRNA:CR32252 ast AstA-R2 AstC-R1 Asx Atac1 Atat Atet Atg101 Atg13 Atg14 Atg16 Atg17 Atg18a Atg18b Atg2 Atg3
Atg4b Atg5 Atg8a atl ato atos ATP7 ATP8A Atpalpha ATPCL ATPsynbeta ATPsynC ATPsynD ATPsyndelta ATPsynE ATPsyngamma Atu Atx-1 Atx2 Atxn7 aurA aus aux awd Awh
Axn axo Axud1 b B-H1 B-H2 B4 B52 bab1 bab2 babos Bacc baf bai Baldspot ball Bap111 Bap170 Bap60 barc bard baz bbg BBS1 bbx
bc10 bchs bcn92 bdg beat-Ia beat-IIb beat-IIIc bel Bem46 ben Best1 Bet5 beta-Man beta-Spec beta4GalNAcTB betaGlu bi BI-1 bib bic BicC Bicra bif bigmax Bili
bin3 Bka Blimp-1 Blm Blos1 blot blp blw bmm bnb BNIP3 bnk bnl BobA boca bocks BOD1 boi bol BomT3 bon bonsai Boot bora BORCS6
borr bou bowl Br140 brat Brca2 Brd brk Brms1 brn Bro Brr2 bru2 bru3 Bruce brun brwl bsd Bsg bsk BTBD9 BtbVII btd Btk btn
btsz btz Bub1 bug Bug22 BuGZ Bulli bun bur bves bwa Bx byn bys c11.1 c12.1 c12.2 C15 C1GalTA C3G ca Ca-alpha1T cact cactin cad
Cad74A CadN Caf1-105 CAH15 CAH3 CAH7 CalpA CalpB Calr Calx Cam CaMKII Camp CanB CanB2 CAP Cap-D3 Cap-G Cap-H2 Caper Capr caps capt car cas
CASK cato caup cav CBP Cbp80 Cbs cbt Cc2d2a Ccdc58 Cchl CCKLR-17D3 Ccm3 CCT1 CCT3 CCT4 CCT5 CCT7 CD98hc CDase Cdc14 Cdc27 Cdc37 Cdc42 Cdc45
Cdc5 Cdc7 Cdep CdGAPr cdi Cdk1 Cdk2 CDK2AP1 Cdk4 Cdk5 Cdk5alpha Cdk9 ced-6 CenB1A CenG1A Cep89 Cerk cert cerv Cfp1 cg CG10011 CG10035 CG10053 CG10055
CG10068 CG10098 CG10147 CG10151 CG10171 CG10184 CG10194 CG10195 CG10214 CG1024 CG10254 CG10274 CG10283 CG10286 CG10301 CG10321 CG10337 CG10338 CG10341 CG10347 CG10353 CG10365 CG10375 CG10383 CG10405
CG10413 CG10428 CG10431 CG10435 CG10445 CG10462 CG10465 CG10466 CG10474 CG10479 CG10481 CG10492 CG10516 CG10543 CG10555 CG10565 CG10576 CG10581 CG10600 CG10602 CG10628 CG10646 CG10663 CG10674 CG10713
CG10730 CG10731 CG1074 CG10803 CG10898 CG10903 CG10914 CG10939 CG10948 CG10949 CG10979 CG11018 CG11029 CG1103 CG11030 CG11050 CG11069 CG11076 CG11109 CG11122 CG11123 CG11125 CG11134 CG11147 CG11151
CG11155 CG11164 CG11170 CG11180 CG11247 CG11257 CG11275 CG11309 CG11327 CG11342 CG11357 CG11362 CG11367 CG11382 CG11403 CG1142 CG11438 CG11444 CG1146 CG11498 CG11504 CG11523 CG11537 CG11555 CG11563
CG11583 CG11593 CG11596 CG11601 CG11629 CG11655 CG11656 CG11672 CG11696 CG11699 CG11722 CG11723 CG11741 CG11777 CG11791 CG11807 CG11825 CG11837 CG11842 CG11843 CG11882 CG11911 CG11920 CG11927 CG11961
CG11970 CG11975 CG11997 CG12010 CG12024 CG12025 CG12035 CG12054 CG12056 CG12081 CG12091 CG12093 CG12096 CG12099 CG12106 CG12112 CG12121 CG12128 CG12133 CG12170 CG12177 CG12182 CG12194 CG12213 CG12241
CG12288 CG12290 CG12301 CG12316 CG12325 CG1233 CG12341 CG12343 CG12362 CG12375 CG12379 CG12391 CG12402 CG12420 CG12448 CG12499 CG12541 CG12576 CG12581 CG12637 CG1265 CG12659 CG12680 CG12682 CG12693
CG12699 CG12702 CG12708 CG1271 CG12713 CG12725 CG12730 CG12744 CG12768 CG12769 CG12817 CG12818 CG12831 CG12848 CG12851 CG12863 CG12877 CG12896 CG12909 CG12926 CG12935 CG12948 CG12974 CG12985 CG12986
CG13001 CG13010 CG13014 CG13021 CG13029 CG13043 CG13059 CG13084 CG13086 CG1309 CG13096 CG13097 CG13101 CG13102 CG13148 CG1316 CG13185 CG13197 CG13204 CG13216 CG13217 CG13220 CG13239 CG1324 CG13287
CG13295 CG13300 CG13326 CG13331 CG13334 CG13339 CG13364 CG13369 CG13384 CG13390 CG13392 CG13398 CG13427 CG13428 CG1344 CG13454 CG13465 CG13484 CG13501 CG13531 CG1354 CG13540 CG1360 CG13603 CG13622
CG13623 CG13630 CG13653 CG13667 CG13671 CG13689 CG13694 CG13700 CG13711 CG13712 CG13713 CG13716 CG13738 CG13775 CG13784 CG13807 CG13810 CG13837 CG13838 CG13850 CG13894 CG13895 CG13896 CG13898 CG13919
CG13920 CG13921 CG13926 CG13928 CG13955 CG13982 CG13991 CG13992 CG13994 CG13996 CG14005 CG14014 CG14036 CG14050 CG14088 CG14100 CG14104 CG14107 CG14111 CG14135 CG1416 CG14186 CG14194 CG14207 CG14210
CG14212 CG14230 CG14232 CG14270 CG14286 CG14312 CG14314 CG14321 CG14339 CG1440 CG14411 CG14427 CG14434 CG14440 CG14441 CG14442 CG14450 CG14451 CG14478 CG14491 CG14492 CG14502 CG14505 CG14506 CG14561
CG14563 CG14589 CG1463 CG14630 CG14646 CG14657 CG14662 CG14684 CG14687 CG14691 CG14694 CG14696 CG14710 CG14712 CG14722 CG14757 CG14767 CG14785 CG14818 CG14835 CG14853 CG1486 CG14879 CG14891 CG14915
CG1492 CG14926 CG14937 CG14965 CG14968 CG14995 CG15011 CG15019 CG15027 CG15059 CG15093 CG15107 CG15111 CG15118 CG15128 CG15141 CG15160 CG15169 CG15170 CG15172 CG15208 CG15233 CG15236 CG15269 CG1529
CG15343 CG15375 CG15382 CG15386 CG1542 CG15429 CG15435 CG15439 CG1544 CG15443 CG15445 CG15446 CG15452 CG15459 CG15472 CG15480 CG15482 CG15514 CG15525 CG15528 CG15533 CG15534 CG15535 CG15536 CG15601
CG15625 CG15628 CG15641 CG15642 CG15646 CG15653 CG15696 CG15701 CG15706 CG1571 CG15717 CG15725 CG15731 CG15742 CG15743 CG15771 CG15814 CG1582 CG15876 CG15877 CG15908 CG15914 CG15922 CG1598 CG1622
CG1636 CG1640 CG1662 CG1671 CG16717 CG16721 CG16736 CG16758 CG1677 CG16790 CG16813 CG16815 CG16853 CG16952 CG16959 CG16964 CG16974 CG16985 CG16986 CG16989 CG17002 CG1703 CG17030 CG17036 CG17059
CG17068 CG17078 CG17129 CG17141 CG17224 CG17233 CG17249 CG17260 CG17264 CG17266 CG17271 CG17294 CG17327 CG17343 CG1737 CG17377 CG1738 CG17385 CG17440 CG17568 CG17572 CG17574 CG17625 CG1764 CG17646
CG17648 CG17660 CG17672 CG17687 CG17712 CG17717 CG17734 CG17754 CG17776 CG17786 CG17816 CG17819 CG1785 CG1789 CG17896 CG17977 CG17982 CG1806 CG18094 CG1812 CG18132 CG18190 CG1824 CG18259 CG18269
CG18273 CG18368 CG18404 CG18418 CG18469 CG18507 CG18540 CG18549 CG18581 CG18596 CG18598 CG18659 CG18764 CG18766 CG18809 CG18810 CG1888 CG1907 CG1910 CG1943 CG1946 CG1958 CG2003 CG2004 CG2006
CG2017 CG2059 CG2063 CG2124 CG2129 CG2145 CG2162 CG2182 CG2186 CG2200 CG2201 CG2202 CG2211 CG2217 CG2218 CG2224 CG2246 CG2247 CG2260 CG2310 CG2321 CG2519 CG2611 CG2614 CG2663
CG2680 CG2681 CG2685 CG2691 CG2694 CG2701 CG2712 CG2747 CG2765 CG2790 CG2812 CG2818 CG2841 CG2854 CG2865 CG2887 CG2889 CG2909 CG2915 CG2921 CG2924 CG2926 CG2972 CG2991 CG2993
CG30015 CG30016 CG30036 CG30080 CG30091 CG30094 CG30095 CG30096 CG30105 CG30120 CG30122 CG30159 CG30161 CG30178 CG30183 CG30184 CG30287 CG30291 CG3032 CG30323 CG30344 CG30349 CG3036 CG30373 CG30378
CG30379 CG30380 CG30383 CG30389 CG30394 CG30398 CG3040 CG30403 CG30427 CG30430 CG3045 CG30466 CG30484 CG3061 CG3071 CG3085 CG3097 CG31029 CG31038 CG3104 CG31041 CG31064 CG3107 CG31109 CG31121
CG31122 CG31125 CG31126 CG31141 CG31145 CG31156 CG31211 CG31223 CG31224 CG31233 CG31245 CG31275 CG31301 CG31313 CG31342 CG31388 CG31467 CG3149 CG31495 CG31516 CG31517 CG31522 CG31523 CG31548 CG3156
CG31606 CG31612 CG31626 CG31635 CG31637 CG31643 CG31650 CG31678 CG31688 CG31693 CG31698 CG31709 CG31710 CG31717 CG31729 CG31776 CG31789 CG31793 CG31800 CG31809 CG3184 CG31886 CG31908 CG3191 CG31915
CG31955 CG3198 CG31999 CG32022 CG32037 CG32052 CG32053 CG32066 CG32079 CG32095 CG32147 CG3216 CG32163 CG32176 CG32182 CG32202 CG32225 CG32235 CG32236 CG3224 CG32243 CG3226 CG32263 CG32276 CG32280
CG32313 CG32369 CG32374 CG32376 CG32409 CG32425 CG32428 CG32436 CG32447 CG32448 CG32483 CG32486 CG3253 CG32532 CG32533 CG32576 CG32590 CG32625 CG32638 CG32639 CG32679 CG32755 CG32762 CG32767 CG32772
CG32795 CG32809 CG3281 CG32812 CG32813 CG32816 CG32845 CG32847 CG32982 CG33060 CG3309 CG33099 CG33107 CG33108 CG33111 CG33116 CG33127 CG33136 CG33144 CG33155 CG33158 CG33169 CG33170 CG33181 CG33203
CG33217 CG33226 CG33228 CG33229 CG33230 CG33253 CG33257 CG33262 CG33286 CG33293 CG33303 CG33309 CG33325 CG33331 CG33332 CG3337 CG33460 CG33474 CG33514 CG33523 CG33557 CG3356 CG3358 CG33640 CG33641
CG33679 CG33704 CG33752 CG33777 CG3386 CG33928 CG33932 CG33981 CG33995 CG34007 CG34015 CG3407 CG34107 CG34116 CG34117 CG34126 CG34132 CG34133 CG34150 CG34164 CG34171 CG34179 CG34183 CG3420 CG34203
CG34214 CG34224 CG34228 CG34231 CG34242 CG34250 CG34263 CG34266 CG34269 CG34288 CG34290 CG3430 CG34316 CG34338 CG3434 CG34342 CG34348 CG3436 CG3437 CG34396 CG34409 CG34417 CG34432 CG34433 CG34452
CG3448 CG3483 CG3494 CG3500 CG3502 CG3505 CG3529 CG3552 CG3557 CG3587 CG3597 CG3632 CG3635 CG3638 CG3651 CG3652 CG3655 CG3699 CG3704 CG3735 CG3760 CG3776 CG3777 CG3788 CG3793
CG3808 CG3829 CG3847 CG3857 CG3862 CG3894 CG3902 CG3918 CG3919 CG3927 CG3942 CG4004 CG4020 CG4022 CG4042 CG40485 CG40486 CG4049 CG4074 CG4119 CG4151 CG4186 CG4198 CG4199 CG42232
CG42238 CG42240 CG42245 CG42260 CG42271 CG42272 CG42336 CG42340 CG42364 CG42365 CG42371 CG42374 CG42375 CG42376 CG42379 CG42380 CG42381 CG42382 CG4239 CG42391 CG42394 CG42399 CG42404 CG42455 CG42518
CG42540 CG42542 CG42553 CG42554 CG42588 CG42594 CG42615 CG42637 CG42671 CG42676 CG42699 CG42724 CG42741 CG42747 CG42748 CG42750 CG4278 CG42788 CG4282 CG4287 CG4293 CG4294 CG4313 CG43163 CG4324
CG4338 CG4360 CG4364 CG43658 CG43689 CG43759 CG4382 CG43897 CG43901 CG43980 CG4404 CG44153 CG4440 CG4452 CG4455 CG4477 CG44774 CG44838 CG4497 CG4511 CG45263 CG4537 CG4554 CG4565 CG4570
CG4593 CG4610 CG4611 CG4612 CG4619 CG4630 CG4645 CG4646 CG4660 CG4679 CG4681 CG4702 CG4743 CG4766 CG4768 CG4806 CG4829 CG4866 CG4882 CG4892 CG4907 CG4911 CG4942 CG4970 CG4975
CG4984 CG5002 CG5013 CG5033 CG5080 CG5098 CG5104 CG5107 CG5112 CG5114 CG5149 CG5151 CG5180 CG5191 CG5194 CG5199 CG5214 CG5235 CG5245 CG5273 CG5276 CG5292 CG5323 CG5327 CG5339
CG5346 CG5355 CG5377 CG5439 CG5445 CG5478 CG5500 CG5504 CG5515 CG5516 CG5521 CG5535 CG5639 CG5641 CG5676 CG5708 CG5715 CG5742 CG5757 CG5776 CG5793 CG5815 CG5823 CG5828 CG5895
CG5902 CG5910 CG5916 CG5934 CG5937 CG5938 CG5953 CG5961 CG5986 CG5989 CG6005 CG6012 CG6015 CG6044 CG6051 CG6073 CG6094 CG6136 CG6149 CG6153 CG6178 CG6184 CG6191 CG6204 CG6230
CG6236 CG6244 CG6282 CG6330 CG6340 CG6356 CG6398 CG6421 CG6424 CG6429 CG6435 CG6443 CG6465 CG6470 CG6511 CG6550 CG6567 CG6574 CG6610 CG6650 CG6659 CG6674 CG6685 CG6693 CG6695
CG6700 CG6701 CG6712 CG6729 CG6766 CG6769 CG6813 CG6833 CG6843 CG6885 CG6891 CG6937 CG6951 CG6961 CG6966 CG6980 CG6983 CG7006 CG7011 CG7029 CG7058 CG7059 CG7065 CG7071 CG7083
CG7099 CG7115 CG7133 CG7139 CG7148 CG7182 CG7183 CG7215 CG7222 CG7227 CG7239 CG7271 CG7275 CG7276 CG7326 CG7332 CG7369 CG7376 CG7382 CG7386 CG7394 CG7406 CG7407 CG7420 CG7430
CG7453 CG7484 CG7506 CG7512 CG7518 CG7550 CG7556 CG7560 CG7564 CG7565 CG7600 CG7611 CG7627 CG7632 CG7646 CG7655 CG7656 CG7692 CG7694 CG7695 CG7706 CG7737 CG7744 CG7745 CG7772
CG7785 CG7791 CG7798 CG7800 CG7840 CG7841 CG7849 CG7872 CG7879 CG7884 CG7886 CG7903 CG7914 CG7920 CG7943 CG7950 CG7974 CG7987 CG7988 CG7992 CG7997 CG8003 CG8004 CG8010 CG8026
CG8031 CG8032 CG8034 CG8043 CG8064 CG8066 CG8067 CG8079 CG8097 CG8112 CG8119 CG8132 CG8141 CG8142 CG8149 CG8152 CG8155 CG8159 CG8173 CG8176 CG8180 CG8188 CG8191 CG8195 CG8202
CG8243 CG8260 CG8281 CG8306 CG8312 CG8314 CG8320 CG8353 CG8360 CG8366 CG8369 CG8372 CG8388 CG8389 CG8414 CG8441 CG8468 CG8483 CG8520 CG8531 CG8539 CG8578 CG8611 CG8642 CG8664
CG8668 CG8675 CG8677 CG8679 CG8726 CG8728 CG8765 CG8773 CG8777 CG8788 CG8814 CG8833 CG8834 CG8860 CG8892 CG8924 CG8929 CG8939 CG8960 CG9003 CG9062 CG9067 CG9107 CG9114 CG9117
CG9123 CG9147 CG9150 CG9164 CG9166 CG9168 CG9171 CG9175 CG9205 CG9215 CG9231 CG9254 CG9257 CG9263 CG9281 CG9286 CG9288 CG9289 CG9300 CG9304 CG9328 CG9330 CG9393 CG9399 CG9406
CG9410 CG9426 CG9427 CG9436 CG9485 CG9512 CG9514 CG9515 CG9518 CG9536 CG9555 CG9578 CG9581 CG9586 CG9593 CG9626 CG9630 CG9663 CG9752 CG9775 CG9777 CG9784 CG9799 CG9801 CG9815
CG9837 CG9839 CG9849 CG9863 CG9875 CG9876 CG9877 CG9902 CG9921 CG9992 chas chb Chc Chchd2 Chd1 Chd3 CheA46a CheA56a CheA84a CheB38c CHES-1-like Chi chic chico chif
chk Chmp1 chn Chrac-14 chrb Chro Cht6 Cht8 ci Ciao1 CIAPIN1 cib cic cin cindr Cip4 Cirl ck Cka CkIalpha CkIIalpha-i1 CkIIbeta ckn Cks30A Cks85A
cl Clamp Clbn Clc ClC-c Clic CLIP-190 Clp ClpP CLS clu clumsy cm Cmpk Cmtr1 Cnb CNBP cnc Cnep1r2 cni cnn Cnot4 Cnx14D Coa8 Cog3
Cog6 colt comm comm2 Con conv Coop Coq2 Coq4 Coq5 Coq8 CoRest corn coro Corp cort corto cos Cox11 Cox17 COX4 COX4L COX5A COX6B COX7A
COX7AL COX7B COX7C COX8 Cp110 Cp190 cpa Cph Cpr Cpr60D Cpr78Cc Cpsf160 Cpsf6 CR10991 CR14033 CR14798 CR15345 CR30279 CR30409 Crag crb crc CrebB CREG CRMP
croc CROT crp crq Crz Cse1 Csgalnact Csk Csl4 CSN4 CSN5 CSN8 Csp CstF50 CstF64 csw ct CtBP CTCF Ctf4 Cth Ctl1 Ctl2 Ctns ctp
Ctr1A Ctr9 ctrip CtsB CtsF CtsL4 Ctu1 cue cuff Cul3 Cul5 cv cwo cyc CycA CycB3 CycC CycD CycE CycG CycK CycT Cyfip Cyp1 Cyp12a5
Cyp305a1 Cyp310a1 Cyp4ae1 Cyp4d20 Cyp4g1 Cyp6a20 Cyp6a22 Cyp6a9 cype Cypl Cys CysRS cyst Cyt-c1 Cyt-c1L D D12 D19A D19B D2hgdh da DAAM Daao2 Dab dac
Dad Dad1 daed dally dan danr dap dar1 dati Daxx Dbct dbe dbo Dbp73D dbr Dbx dco Dcp-1 DCP2 DCTN1-p150 DCTN4-p62 DCTN6-p27 Dd Ddrgk1 Ddx1
Def Dek Delta Der-1 Desat1 Det Df31 Dfd Dg Dgkepsilon dgo Dgp-1 Dhc36C Dhc64C Dhdds Dhpr Dhps Dhx15 dia Diap1 Diap2 dib Dic1 Diedel dikar
dila dimm DIP-alpha DIP-beta DIP-epsilon DIP2 Dis3 disco disp dj-1beta Dlc90F dlg1 Dlg5 Dlic Dlip1 Dll dlp dlt dmrt11E dmrt99B dmt Dmtn DnaJ-H DNAlig4 DNaseII
dnc dnk dnr1 dnt Doa Doc1 Doc2 Doc3 dock dod Dok dom dome Dora Dp Dp1 DPCoAC Dph1 Dph2 Dph4 Dph5 Dpit47 dpn dpp DppIII
dpr10 dpr16 dpr17 dpr19 dpr20 dpy Dr Drak Drat Dredd Dref Drep2 drk drm Droj2 Dronc drongo drosha drpr Dscam1 Dscam2 Dso1 Dso2 Dsor1 Dsp1
dsx Dtg dtn Duba DUBAI dunk dup Dup99B Dus1 Dus3 dve dwg dx Dyb Dyrk2 Dyrk3 Dys Dysb dysf DZIP1 E(bx) E(Pc) e(r) E(spl)m2-BFM E(spl)m3-HLH
E(spl)m4-BFM E(spl)m5-HLH E(spl)m6-BFM E(spl)m7-HLH E(spl)m8-HLH E(spl)malpha-BFM E(spl)mbeta-HLH E(spl)mdelta-HLH E(spl)mgamma-HLH E(var)3-9 e(y)3 E(z) E2f1 ea Eaf eas east Eb1 ebd1 ebd2 ebi ec EcR ECSIT Ect3
ed Edc3 Edem1 Edem2 Edg78E Edg84A edl eEF1alpha2 eEF1delta eEF1gamma eEF2 eEFSec Efa6 eff eg Egfr egh egl egr Eh Ehbp1 eIF1 eIF2A eIF2alpha eIF2Balpha
eIF2Bdelta eIF2beta eIF2Bgamma eIF2D eIF3a eIF3b eIF3c eIF3f2 eIF3h eIF3j eIF3l eIF4A eIF4E1 eIF4G2 eIF4H1 eIF6 Eip63E Eip75B Elal elav Elba1 Elba2 Elba3 elm EloA
EloC Elp1 Elp2 Elp3 Elp6 Elys ema emb emc EMRE ems en ena enc endos Eno enok Enoph ens Ent1 Ent2 Eogt Epac Eph Ephrin
